Reaction: CO2 + Reduced-cytochromes-c553 = formate + Oxidized-cytochromes-c553
Not balanced or not checked.
Compounds:
- CO2 (MNXM13; chebi:16526), CO2, charge 0, SMILES O=C=O
- Reduced-cytochromes-c553 (MNXM731965; seedM:cpd28081), C34H32FeN4O4S2*2, charge -2, SMILES [*]SC(C)C1=C(C)C2=CC3=C(C(C)S[*])C(C)=C4C=C5C(C)=C(CCC(=O)[O-])C6=[N+]5[Fe-2]5(N2C1=CC1=C(C)C(CCC(=O)[O-])=C([CH+]6)N15)N43
- formate (MNXM39; chebi:15740), CHO2, charge -1, SMILES [H]C(=O)[O-]
- Oxidized-cytochromes-c553 (MNXM731964; seedM:cpd27756), C34H32FeN4O4S2*2, charge -1, SMILES [*]SC(C)C1=C(C)C2=CC3=C(C(C)S[*])C(C)=C4C=C5C(C)=C(CCC(=O)[O-])C6=[N+]5[Fe-]5(N2C1=CC1=C(C)C(CCC(=O)[O-])=C([CH+]6)N15)N43

The same reaction in each source database:
- ModelSEED: Formate + Oxidized-cytochromes-c553 = CO2 + H+ + Reduced-cytochromes-c553

Names: formate:ferricytochrome-c-553 oxidoreductase; 1.2.2.3-RXN.c; formate dehydrogenase (cytochrome-c-553)
EC numbers: 1.2.2.3 (Transferred entry: 1.17.2.3)
Source identifiers: ModelSEED rxn17203
MetaNetX MNXR173952
